A compound

Properties
Formula: C15H26O
Exact mass: 222.1984
Mol weight: 222.37

Reactions
trans,trans-Farnesyl diphosphate + H2O <=> this compound + Diphosphate (R09788, EC 4.2.3.85)

Classification
Lipids > PR  Prenol lipids > PR01 Isoprenoids > PR0103 C15 isoprenoids (sesquiterpenes) > PR010319 Eudesmane sesquiterpenoids
Phytochemical compounds > Terpenoids > Sesquiterpenoids (C15) > Eudesmanes

The compound described above: alpha-Eudesmol
KEGG compound C09663

Cross-references
CAS: 473-16-5
PubChem: 11853
KNApSAcK: C00000163
NIKKAJI: J12.132K
